Caption: Abbreviations: ET, essential tremor; GPi, globus pallidus internus; GPe, globus pallidus externus; ION, inferior olivary nucleus; MLR, mesencephalic locomotor region; PPN, pedunculopontine nucleus; RN, red nucleus; SNc, substantia nigra pars compacta; SNr, substantia nigra pars reticulata; STN, subthalamic nucleus. Simplified diagrams illustrating the principal interrelationships among brain structures involved in essential tremor (ET) and other movement disorders. Connections belonging to various pathways are depicted in grey. ( A ) Cerebello-thalamo-cortical loop. ( B ) Main cerebellar connections associated with ET (red). ( C ) Superimposed representation of major motor pathways. Classic cortico -basal ganglia -thalamo -cortical circuits are shown as follows: direct pathway (blue), indirect pathway (green), and hyperdirect pathway (purple). Additional interconnections among the basal ganglia are illustrated in salmon, and the main cerebellar connections in red. Adapted from: Camargo et al. 34
Paper: The cerebellar involvement in essential tremor: the connecting roads. Carlos Henrique Ferreira Camargo, et al. Arq Neuropsiquiatr. 2025 Oct;83(10). PMC12558701, F1
Pathway figure: Cerebellar involvement in essential tremor: the connecting roads
